# indole-3-glycerol phosphate synthase / phosphoribosylanthranilate isomerase
KEGG ortholog K13498
Symbol: trpCF
EC: 4.1.1.48, 5.3.1.24

Reactions catalysed:
  1-(2-Carboxyphenylamino)-1-deoxy-D-ribulose 5-phosphate <=> Indoleglycerol phosphate + CO2 + H2O (R03508)
  N-(5-Phospho-D-ribosyl)anthranilate <=> 1-(2-Carboxyphenylamino)-1-deoxy-D-ribulose 5-phosphate (R03509)

Pathways:
  Phenylalanine, tyrosine and tryptophan biosynthesis (map00400)
  Metabolic pathways (map01100)
  Biosynthesis of secondary metabolites (map01110)
  Biosynthesis of amino acids (map01230)

Modules:
  Tryptophan biosynthesis, chorismate => tryptophan (M00023)

Functional classification:
  Enzymes > 4. Lyases > 4.1  Carbon-carbon lyases > 4.1.1  Carboxy-lyases > 4.1.1.48  indole-3-glycerol-phosphate synthase
  Enzymes > 5. Isomerases > 5.3  Intramolecular oxidoreductases > 5.3.1  Interconverting aldoses and ketoses, and related compounds > 5.3.1.24  phosphoribosylanthranilate isomerase

Genes in model organisms:
  Escherichia coli K-12 MG1655: trpC

Cross-references:
  COG: COG0134 COG0135
  GO: 0004425 0004640

References:
  Kirschner K et al. Limited proteolysis of N-(5'-phosphoribosyl)anthranilate isomerase: indoleglycerol phosphate synthase from Escherichia coli yields two different enzymically active, functional domains. J Mol Biol 143:395-409 (1980) PMID:7014916
